di-n-butyltin
Homo sapiens, Comparative Toxicogenomics Database, MeSH C056189

Di-n-butyltin results in increased expression of mRNA:
- CEBPA, CIDEC, FABP4, LPL, PPARG, RXRA (PMID 29787037)

Di-n-butyltin analog results in decreased activity of protein:
- CYP19A1 (PMID 11751016)

Di-n-butyltin affects the phosphorylation of protein:
- EIF4E (PMID 36372856)

Di-n-butyltin results in decreased activity of protein:
- HSD11B2 (PMID 22796344)

Di-n-butyltin affects the secretion of protein:
- IL1B (PMID 27185338)

Di-n-butyltin results in increased phosphorylation of protein:
- PRKD1 (PMID 26228090)

Interactions in context:
- [dibutyldichlorotin results in increased abundance of di-n-butyltin] affects the reaction [C8G protein binds to triphenyltin] (PMID 38614317)
- CASP1 protein affects the reaction [di-n-butyltin affects the secretion of IL1B protein] (PMID 27185338)
- [di-n-butyltin co-treated with LHB protein] results in increased secretion of CCL5 protein (PMID 38630605)
- [di-n-butyltin co-treated with LHB protein] results in increased secretion of CCL8 protein (PMID 38630605)
- T 0070907 inhibits the reaction [di-n-butyltin results in increased expression of CEBPA mRNA] (PMID 29787037)
- T 0070907 inhibits the reaction [di-n-butyltin results in increased expression of CIDEC mRNA] (PMID 29787037)
- [di-n-butyltin co-treated with LHB protein] results in decreased secretion of CXCL13 protein (PMID 38630605)
- di-n-butyltin results in increased expression of and results in increased phosphorylation of EIF4B protein (PMID 36372856)
- T 0070907 inhibits the reaction [di-n-butyltin results in increased expression of FABP4 mRNA] (PMID 29787037)
- [di-n-butyltin co-treated with LHB protein] results in increased secretion of IL13 protein (PMID 38630605)
- [di-n-butyltin co-treated with LHB protein] results in decreased secretion of IL16 protein (PMID 38630605)
- 4-(4-fluorophenyl)-2-(4-hydroxyphenyl)-5-(4-pyridyl)imidazole affects the reaction [di-n-butyltin affects the secretion of IL1B protein] (PMID 27185338)
- U 0126 affects the reaction [di-n-butyltin affects the secretion of IL1B protein] (PMID 27185338)
- [di-n-butyltin co-treated with LHB protein] results in decreased secretion of TNF protein (PMID 38630605)
- [di-n-butyltin co-treated with LHB protein] results in increased secretion of PDGFAA protein (PMID 38630605)
- T 0070907 inhibits the reaction [di-n-butyltin results in increased expression of LPL mRNA] (PMID 29787037)
- T 0070907 inhibits the reaction [di-n-butyltin results in increased expression of PPARG mRNA] (PMID 29787037)
- di-n-butyltin results in decreased expression of and results in decreased phosphorylation of RAF1 protein (PMID 24038145)
- di-n-butyltin affects the expression of and results in increased phosphorylation of RPS6 protein (PMID 36372856)

Effects on cell and tissue processes:
- di-n-butyltin results in decreased activation of GTPase activity, in Killer Cells, Natural (PMID 24038145)
- di-n-butyltin results in increased activation of protein kinase C activity, in Killer Cells, Natural (PMID 26228090)
- di-n-butyltin results in increased lipid biosynthetic process, in Bone Marrow, Mesenchymal Stem Cells (PMID 29787037)
- T 0070907 inhibits the reaction [di-n-butyltin results in increased lipid biosynthetic process], in Bone Marrow, Mesenchymal Stem Cells (PMID 29787037)
